[LarE protein]-S-[1-(5-O-phosphono-beta-D-ribofuranosyl)-5-(sulfanylcarbonyl)pyridinium-3-carbonyl]-L-cysteine (cpd42608) in ModelSEED biochemistry

Formed in:
- 1-(5-O-phospho-beta-D-ribofuranosyl)-5-(sulfanylcarbonyl)pyridin-1-ium-3-carbonyl adenylate + [LarE protein]-L-cysteine <=> AMP + H+ + [LarE protein]-S-[1-(5-O-phosphono-beta-D-ribofuranosyl)-5-(sulfanylcarbonyl)pyridinium-3-carbonyl]-L-cysteine (rxn53762)
Consumed in:
- [LarE protein]-S-[1-(5-O-phosphono-beta-D-ribofuranosyl)-5-(sulfanylcarbonyl)pyridinium-3-carbonyl]-L-cysteine <=> H+ + P2TMN + [LarE protein]-dehydroalanine (rxn53763)